# H60c
Organism: Mus musculus
Protein name: Histocompatibility antigen 60c

Receptors in cell-cell communication lists:
Klrk1 (NKG2-D type II integral membrane protein): listed by ConnectomeDB2025; PMID 10894171
Klrk1+Hcst: listed by CellChatDB v2; NKG2D signalling; cell-cell contact; PMID 10894171, 24223580